Left side:
- 13-(9Z-octadecenoyloxy)-octadecanoate [13-[(9Z)-octadecenoyloxy]octadecanoate]: CHEBI:136303; formula C36H67O4, charge -1; SMILES CCCCCCCC/C=C\CCCCCCCC(=O)OC(CCCCC)CCCCCCCCCCCC(=O)[O-]
- H2O [water]: CHEBI:15377; formula H2O, charge 0; SMILES O
Right side:
- 13-hydroxy-octadecanoate [13-hydroxyoctadecanoate]: CHEBI:136304; formula C18H35O3, charge -1; SMILES CCCCCC(O)CCCCCCCCCCCC(=O)[O-]
- (9Z)-octadecenoate [oleate]: CHEBI:30823; formula C18H33O2, charge -1; SMILES CCCCCCCC/C=C\CCCCCCCC(=O)[O-]
- H(+) [hydron]: CHEBI:15378; formula H, charge 1; SMILES [H+]
Reaction SMILES (left to right): CCCCCCCC/C=C\CCCCCCCC(=O)OC(CCCCC)CCCCCCCCCCCC(=O)[O-].[H]O[H]>>CCCCCC(O)CCCCCCCCCCCC(=O)[O-].CCCCCCCC/C=C\CCCCCCCC(=O)[O-].[H+]
Status: approved, chemically balanced.

Enzymes curated in Swiss-Prot (10 proteins, 5 organisms):
- Homo sapiens (Human): CEL, Bile salt-activated lipase (P19835; physiological direction left-to-right; by similarity); ADTRP, Androgen-dependent TFPI-regulating protein (Q96IZ2; physiological direction left-to-right; experimental; PMID:27018888); AIG1, Androgen-induced gene 1 protein (Q9NVV5; physiological direction left-to-right; experimental; PMID:27018888)
- Mus musculus (Mouse): Cel, Bile salt-activated lipase (Q64285; physiological direction left-to-right; experimental; PMID:27509211); Adtrp, Androgen-dependent TFPI-regulating protein (Q8C138; physiological direction left-to-right; by similarity); Aig1, Androgen-induced gene 1 protein (Q9D8B1; physiological direction left-to-right; by similarity)
- Bos taurus (Bovine): CEL, Bile salt-activated lipase (P30122; physiological direction left-to-right; by similarity)
- Mesocricetus auratus (Golden hamster): ADTRP, Androgen-dependent TFPI-regulating protein (Q60534; physiological direction left-to-right; by similarity)
- Rattus norvegicus (Rat): Cel, Bile salt-activated lipase (P07882; physiological direction left-to-right; by similarity); Adtrp, Androgen-dependent TFPI-regulating protein (Q5M828; physiological direction left-to-right; by similarity)

Literature: PMID:27018888, PMID:27509211

These participants make up RHEA:52064: 13-(9Z-octadecenoyloxy)-octadecanoate + H2O = 13-hydroxy-octadecanoate + (9Z)-octadecenoate + H(+)
Gene Ontology function: GO:0120573 FAHFA hydrolase activity
